MNXR164676: reaction in the MetaNetX namespace

Reaction: D-glyceraldehyde 3-phosphate + Rifamycin L = D-xylulose 5-phosphate + Rifamycin S
Mass and charge balanced.
Compounds:
- D-glyceraldehyde 3-phosphate (MNXM1372045; chebi:59776), C3H5O6P, charge -2, SMILES O=C[C@H](O)COP(=O)([O-])[O-]
- Rifamycin L (MNXM819256; chebi:224235), C39H49NO14, charge 0, SMILES CO[C@H]1/C=C/O[C@@]2(C)OC3=C(C)C(O)=C4C(O)=C(C=C(OC(=O)CO)C4=C3C2=O)NC(=O)/C(C)=C\C=C\[C@H](C)[C@H](O)[C@@H](C)[C@@H](O)[C@@H](C)[C@H](OC(C)=O)[C@@H]1C
- D-xylulose 5-phosphate (MNXM186; chebi:57737), C5H9O8P, charge -2, SMILES O=C(CO)[C@@H](O)[C@H](O)COP(=O)([O-])[O-]
- Rifamycin S (MNXM727863; chebi:34948), C37H45NO12, charge 0, SMILES CO[C@H]1/C=C/O[C@@]2(C)OC3=C(C2=O)C2=C(C(=O)C(=CC2=O)NC(=O)/C(C)=C\C=C\[C@H](C)[C@H](O)[C@@H](C)[C@@H](O)[C@@H](C)[C@H](OC(C)=O)[C@@H]1C)C(O)=C3C

The same reaction in each source database:
- MetaCyc RXN-20244: rifamycin S + D-xylulose 5-phosphate => rifamycin L + D-glyceraldehyde 3-phosphate
